Lipoprotein biosynthesis (signal peptide cleavage) in Acaryochloris marina (strain MBIC 11017)

Class: Protein modification

Member: Lipoprotein signal peptidase, gene lspA (AM1_3652), UniProt B0C3E3, EC 3.4.23.36
  Release of signal peptides from bacterial membrane prolipoproteins. Hydrolyzes -Xaa-Yaa-Zaa-|-(S,diacylglyceryl)Cys-, in which Xaa is hydrophobic (preferably Leu), and Yaa (Ala or Ser) and Zaa (Gly or Ala) have small, neutral side chains.
  Location: Cell inner membrane; Multi-pass membrane protein
  Function: This protein specifically catalyzes the removal of signal peptides from prolipoproteins.
  Evidence for the pathway: by sequence model
